A KEGG ortholog group

[Pathways]
* Circadian rhythm (map04710)

[Functional classification]
* KEGG Orthology (KO) > Brite Hierarchies > Protein families: genetic information processing > Transcription factors
* Transcription factors > Eukaryotic type > Basic leucine zipper (bZIP) > bZIP/PAR

The ortholog described above: nuclear factor, interleukin 3 regulated
KEGG ortholog K09059
Symbol: NFIL3

[Genes in model organisms]
* Homo sapiens (human): NFIL3
* Mus musculus (house mouse): Nfil3
* Rattus norvegicus (rat): Nfil3
* Danio rerio (zebrafish): nfil3

[References]
* Cowell IG et al. Transcriptional repression by a novel member of the bZIP family of transcription factors. Mol Cell Biol 12:3070-7 (1992) PMID:1620116
